Organism: Lactobacillus sakei subsp. sakei 23K
Source: RegPrecise 3
Regulator type: RNA regulatory element
Size: 1 genes in 1 operons
Method: comparative genomics reconstruction; positions are relative to the first gene's start codon

Regulated operons:
- alaS. Element: TCATTAGAACGACAG... at -190 (score 32.4). Genes: alaS (LSA0387): Alanyl-tRNA synthetase (EC 6.1.1.7).

Regulon: T-box(Ala) regulon
Biological process: Amino acid metabolism
Effector: Ala-tRNA
Regulator family: RF00230
Regulog: T-box(Ala) - Lactobacillaceae
